Compound: Platyphylline
KEGG compound C10363

Properties
* Formula: C18H27NO5
* Exact mass: 337.1889
* Mol weight: 337.41

Classification
* Phytochemical compounds > Alkaloids > Alkaloids derived from ornithine > Pyrrolizidine alkaloids

Cross-references
* CAS: 480-78-4
* PubChem: 12549
* KNApSAcK: C00002107
* NIKKAJI: J134.188J
